Skin Color in Apple Fruit (Malus × domestica): Genetic and Epigenetic Insights
Skin Color in Apple Fruit (Malus × domestica): Genetic and Epigenetic Insights. Wuqian Wang, et al. Epigenomes. 2020 Sep;4(3):13. PMC8594686, F2

Diagrammatic representation of the anthocyanin biosynthetic pathway and the related TFs in apples. Green arrows indicate TFs activating enzymes in the pathway, while orange barred lines signify a TF inhibiting enzyme expression in the pathway.
